Pathway figure: Metabolic pathways for acrylic polymers (AP) biodegradation
Paper: Current status on the biodegradability of acrylic polymers: microorganisms, enzymes and metabolic pathways involved. Itzel Gaytán, et al. Appl Microbiol Biotechnol. 2021 Jan 11 :1-16. PMC7798386, F3

Caption: Metabolic pathways for acrylic polymers (AP) biodegradation. (a) First phase (light gray rectangle): enzymatic attacks to amide, ester, and cyano side groups produce polyacrylic acid (PAA) (white square). (b) Second phase (medium gray rectangle): for the oxidation of the PAA C-C backbone, several aerobic and anaerobic metabolic pathways have been proposed. (c) Suggested pathway for polycyanoacrylate (PCA) biodegradation (dark gray rectangle). After cyano and ester group cleavage by nitrile-attacking enzymes and esterases, an acrylic acid analog is produced. This intermediate could be further oxidized. Gray arrows indicate hypothetical reactions
